Reaction: L-Alanyl-gamma-D-glutamyl-L-lysine + H2O <=> L-Alanyl-D-glutamate + L-Lysine
KEGG reaction R11190

[Equation]
L-Alanyl-gamma-D-glutamyl-L-lysine + H2O <=> L-Alanyl-D-glutamate + L-Lysine

[Compounds]
* H2O (C00001, H2O)
* L-Lysine (C00047, C6H14N2O2)
* L-Alanyl-D-glutamate (C20957, C8H14N2O5)
* L-Alanyl-gamma-D-glutamyl-L-lysine (C21160)

[Substrate-product pairs]
* L-Lysine / L-Alanyl-gamma-D-glutamyl-L-lysine (RC00064)
* L-Alanyl-D-glutamate / L-Alanyl-gamma-D-glutamyl-L-lysine (RC00090)

[Enzymes]
* gamma-D-glutamyl-L-lysine dipeptidyl-peptidase (EC 3.4.14.13)
